NUC1 (SGD:S000003744)
Organism: Saccharomyces cerevisiae S288C
Type: Gene Ontology causal activity model

Annotated activities:
- NUC1 has DNA endonuclease activity [PMID 3286639]
- NUC1 has DNA endonuclease activity; part of mitophagy; part of regulation of mitochondrial DNA metabolic process [PMID 41638207]
- NUC1 has DNA exonuclease activity [PMID 3286639]
- NUC1 has RNA nuclease activity [PMID 3286639]
- NUC1 acts in apoptotic DNA fragmentation [PMID 22727375]
- NUC1 acts in DNA recombination [PMID 8087883]
- NUC1 acts in defense response to virus [PMID 31266891]
- NUC1 acts in RNA catabolic process [PMID 3286639]
- NUC1 acts in apoptotic process [PMID 17244531]
- NUC1 acts in DNA catabolic process [PMID 3286639]
Other statements:
- NUC1 (located in cytosol) [PMID 31266891]
- NUC1 (located in mitochondrial inner membrane) [PMID 17244531]
- NUC1 (located in mitochondrial inner membrane) [PMID 3286639]
- NUC1 (located in mitochondrion) [PMID 16823961]
- NUC1 (located in mitochondrion) [PMID 24769239]
- NUC1 (located in nucleus) [PMID 17244531]